Compound: Ibogamine
KEGG compound C09215

[Properties]
* Formula: C19H24N2
* Exact mass: 280.1939
* Mol weight: 280.41

[Classification]
* Phytochemical compounds > Alkaloids > Alkaloids derived from tryptophan and anthranilic acid > Indole alkaloids

[Cross-references]
* CAS: 481-87-8
* PubChem: 11406
* KNApSAcK: C00001742
* NIKKAJI: J12.393E
